MNXR169203: reaction in the MetaNetX namespace

Reaction: GDP + a neolactoside III(3)-alpha-Fuc-nLc4Cer + H(+) = GDP-beta-L-fucose + a neolactoside nLc4Cer
Mass and charge balanced.
Compounds:
- GDP (MNXM1103285; chebi:58189), C10H12N5O11P2, charge -3, SMILES NC1=NC2=C(N=CN2[C@@H]2O[C@H](COP(=O)([O-])OP(=O)([O-])[O-])[C@@H](O)[C@H]2O)C(=O)N1
- a neolactoside III(3)-alpha-Fuc-nLc4Cer (MNXM13369; chebi:90379), C36H60N2O27*2, charge 0, SMILES [*]C(=O)N[C@@H](CO[C@@H]1O[C@H](CO)[C@@H](O[C@@H]2O[C@H](CO)[C@H](O)[C@H](O[C@@H]3O[C@H](CO)[C@@H](O[C@@H]4O[C@H](CO)[C@H](O)[C@H](O)[C@H]4O)[C@H](O[C@@H]4O[C@@H](C)[C@@H](O)[C@@H](O)[C@@H]4O)[C@H]3NC(C)=O)[C@H]2O)[C@H](O)[C@H]1O)[C@@H]([*])O
- H(+) (MNXM1; mnx:PROTON), H, charge 1, SMILES [H+]
- GDP-beta-L-fucose (MNXM1364176; chebi:57273), C16H23N5O15P2, charge -2, SMILES C[C@@H]1O[C@H](OP(=O)([O-])OP(=O)([O-])OC[C@H]2O[C@@H](N3C=NC4=C3N=C(N)NC4=O)[C@H](O)[C@@H]2O)[C@@H](O)[C@H](O)[C@@H]1O
- a neolactoside nLc4Cer (MNXM162661; chebi:90376), C30H50N2O23*2, charge 0, SMILES [*]C(=O)N[C@@H](CO[C@@H]1O[C@H](CO)[C@@H](O[C@@H]2O[C@H](CO)[C@H](O)[C@H](O[C@@H]3O[C@H](CO)[C@@H](O[C@@H]4O[C@H](CO)[C@H](O)[C@H](O)[C@H]4O)[C@H](O)[C@H]3NC(C)=O)[C@H]2O)[C@H](O)[C@H]1O)[C@@H]([*])O

The same reaction in each source database:
- Rhea 48376: a neolactoside nLc4Cer + GDP-beta-L-fucose = a neolactoside III(3)-alpha-Fuc-nLc4Cer + GDP + H(+)
